Organism: Pseudomonas aeruginosa PAO1
Location: Cytoplasmic
General function: bacterial-type flagellum-dependent swarming motility, positive regulation of cellular response to phosphate starvation, regulation of transcription, DNA-templated, phosphorelay signal transduction system
Specific function: DNA binding, phosphorelay response regulator activity

Protein: two-component response regulator PhoB (phoB, PA5360)